Reaction: H2O + (R)-alpha-Cyano(6-methoxy-2-naphthyl)-methyl-(1S)-cis-3-(2,2-dichlorovinyl)-2,2-dimethylcyclopropane carboxylate <-> (1S)-cis-3-(2,2-Dichlorovinyl)-2,2-dimethylcyclopropane carboxylate + (R)-alpha-Cyano(6-methoxy-2-naphthyl)-methanol (SABIO-RK)
MetaNetX Reaction: MNXR134119

Homo sapiens: carboxylesterase (EC 3.1.1.1), CES2 (O00748). Source: Characterization of pyrethroid hydrolysis by the human liver carboxylesterases hCE-1 and hCE-2 (PMID 16359636).
  H2O + (R)-alpha-Cyano(6-methoxy-2-naphthyl)-methyl-(1S)-cis-3-(2,2-dichlorovinyl)-2,2-dimethylcyclopropane carboxylate => (1S)-cis-3-(2,2-Dichlorovinyl)-2,2-dimethylcyclopropane carboxylate + (R)-alpha-Cyano(6-methoxy-2-naphthyl)-methanol; tissue liver; rate law Michaelis-Menten; recombinant; pH 8, 37 °C; kcat/Km((R)-alpha-Cyano(6-methoxy-2-naphthyl)-methyl-(1S)-cis-3-(2,2-dichlorovinyl)-2,2-dimethylcyclopropane carboxylate) 1000 ± 166.7 M^-1 s^-1, kcat 0.001667 ± 0.0003333 s^-1, Km((R)-alpha-Cyano(6-methoxy-2-naphthyl)-methyl-(1S)-cis-3-(2,2-dichlorovinyl)-2,2-dimethylcyclopropane carboxylate) 1.7e-06 ± 3e-07 M
Homo sapiens: carboxylesterase (EC 3.1.1.1), CES1 (P23141). Source: Characterization of pyrethroid hydrolysis by the human liver carboxylesterases hCE-1 and hCE-2 (PMID 16359636).
  H2O + (R)-alpha-Cyano(6-methoxy-2-naphthyl)-methyl-(1S)-cis-3-(2,2-dichlorovinyl)-2,2-dimethylcyclopropane carboxylate => (R)-alpha-Cyano(6-methoxy-2-naphthyl)-methanol + (1S)-cis-3-(2,2-Dichlorovinyl)-2,2-dimethylcyclopropane carboxylate; tissue liver; rate law Michaelis-Menten; recombinant; pH 8, 37 °C; Km((R)-alpha-Cyano(6-methoxy-2-naphthyl)-methyl-(1S)-cis-3-(2,2-dichlorovinyl)-2,2-dimethylcyclopropane carboxylate) 1.5e-06 ± 5e-07 M, kcat/Km((R)-alpha-Cyano(6-methoxy-2-naphthyl)-methyl-(1S)-cis-3-(2,2-dichlorovinyl)-2,2-dimethylcyclopropane carboxylate) 1000 ± 500 M^-1 s^-1, kcat 0.0015 ± 0.0005 s^-1